Aminohydroquinone (cpd10303) in ModelSEED biochemistry

formula C6H7NO2, charge 0, mass 125.0; SMILES Nc1cc(O)ccc1O; InChIKey SBXKRBZKPQBLOD-UHFFFAOYSA-N

Synonyms: 2-aminobenzene-1,4-diol

KEGG C14604; MetaCyc AMINOHYDROQUINONE; ChEBI 13769

Formed in:
- 3-Hydroxyaminophenol <=> Aminohydroquinone (rxn04795, EC 5.4.4.3)
Consumed in:
- H2O + H+ + Aminohydroquinone => NH3 + Hydroxyquinol (rxn16147)